Reactions and enzymes of one metabolic pathway
- UDP-N-acetylglucosamine-undecaprenyl-phosphate N-acetylglucosaminephosphotransferase (EC 2.7.8.33) [Escherichia coli K-12 wecA; Bacillus subtilis subsp. subtilis str. 168 tagO]: UDP-N-acetyl-alpha-D-glucosamine + ditrans,octacis-undecaprenyl phosphate = UMP + N-acetyl-alpha-D-glucosaminyl-diphospho-ditrans,octacis-undecaprenol
   note: natural substrates
   ids: KEGG R08856; MetaCyc GLCNACPTRANS-RXN; BRENDA BR49478
- N-acetyl-alpha-D-glucosaminyl-diphospho-ditrans,octacis-undecaprenol 3-alpha-mannosyltransferase (EC 2.4.1.348): GDP-alpha-D-mannose + N-acetyl-alpha-D-glucosaminyl-diphospho-ditrans,octacis-undecaprenol = GDP + alpha-D-mannosyl-(1->3)-N-acetyl-alpha-D-glucosaminyl-diphospho-ditrans,octacis-undecaprenol
   note: natural substrates
   ids: MetaCyc RXN-18771; BRENDA BR52254
- mannosyl-N-acetyl-alpha-D-glucosaminyl-diphospho-ditrans,octacis-undecaprenol 3-alpha-mannosyltransferase (EC 2.4.1.349): GDP-alpha-D-mannose + alpha-D-Man-(1rarr3)-alpha-D-GlcNAc-PP-undecaprenol = alpha-D-Man-(1rarr3)-alpha-D-Man-(1rarr3)-alpha-D-GlcNAc-PP-Und + GDP + H+
   note: natural substrates
   ids: MetaCyc RXN-18772
- mannosyl-N-acetyl-alpha-D-glucosaminyl-diphospho-ditrans,octacis-undecaprenol 3-alpha-mannosyltransferase (EC 2.4.1.349): GDP-alpha-D-mannose + alpha-D-Man-(1rarr3)-alpha-D-Man-(1rarr3)-alpha-D-GlcNAc-PP-Und = alpha-D-Man-(1rarr3)-alpha-D-Man-(1rarr3)-alpha-D-Man-(1rarr3)-alpha-D-GlcNAc-PP-Und + GDP + H+
   note: natural substrates
   ids: MetaCyc RXN-18773
-  (EC 2.4.1): GDP-alpha-D-mannose + alpha-D-Man-(1rarr3)-alpha-D-Man-(1rarr3)-alpha-D-Man-(1rarr3)-alpha-D-GlcNAc-PP-Und = alpha-D-Man-(1rarr3)-alpha-D-Man-(1rarr2)-alpha-D-Man-(1rarr2)-alpha-D-Man-(1rarr2)-alpha-D-Man-(1rarr3)-alpha-D-Man-(1rarr3)-alpha-D-Man-(1rarr3)-alpha-D-Man-(1rarr3)-alphaGlcNAc-PP-Und + GDP + H+
   note: natural substrates
   ids: MetaCyc RXN-22279
-  (EC 2.4.1): GDP-alpha-D-mannose + alpha-D-Man-(1rarr3)-alpha-D-Man-(1rarr2)-alpha-D-Man-(1rarr2)-alpha-D-Man-(1rarr2)-alpha-D-Man-(1rarr3)-alpha-D-Man-(1rarr3)-alpha-D-Man-(1rarr3)-alpha-D-Man-(1rarr3)-alphaGlcNAc-PP-Und = [alpha-D-Man-(1rarr3)-alpha-D-Man-(1rarr2)-alpha-D-Man-(1rarr2)-alpha-D-Man-(1rarr2)-alpha-D-Man-(1rarr3)]n-alpha-D-Man-(1rarr3)-alpha-D-Man-(1rarr3)-alpha-D-Man-(1rarr3)-alphaGlcNAc-PP-Und + GDP + H+
   note: natural substrates, polymer
   ids: MetaCyc RXN-22280
-  (EC 2.4.1): GDP-alpha-D-mannose + [alpha-D-Man-(1rarr3)-alpha-D-Man-(1rarr2)-alpha-D-Man-(1rarr2)-alpha-D-Man-(1rarr2)-alpha-D-Man-(1rarr3)]n-alpha-D-Man-(1rarr3)-alpha-D-Man-(1rarr3)-alpha-D-Man-(1rarr3)-alphaGlcNAc-PP-Und = alpha-D-Man-(1rarr2)-[alpha-D-Man-(1rarr3)-alpha-D-Man-(1rarr2)-alpha-D-Man-(1rarr2)-alpha-D-Man-(1rarr2)-alpha-D-Man-(1rarr3)]n-alpha-D-Man-(1rarr3)-alpha-D-Man-(1rarr3)-alpha-D-Man-(1rarr3)-alphaGlcNAc-PP-Und + GDP + H+
   note: natural substrates, polymer
   ids: MetaCyc RXN-22281
- 3-O-phospho-polymannosyl GlcNAc-diphospho-ditrans,octacis-undecaprenol 3-phospho-methyltransferase (EC 2.1.1.294): S-adenosyl-L-methionine + 3-O-phospho-alpha-D-Man-(1rarr2)-[alpha-D-Man-(1rarr3)-alpha-D-Man-(1rarr2)-alpha-D-Man-(1rarr2)-alpha-D-Man-(1rarr2)-alpha-D-Man-(1rarr3)]n-alpha-D-Man-(1rarr3)-alpha-D-Man-(1rarr3)-alpha-D-Man-(1rarr3)-alphaGlcNAc-PP-Und = S-adenosyl-L-homocysteine + Escherichia coli serotype O:9 O antigen
   note: natural substrates, polymer, protein
   ids: MetaCyc RXN-22283
- polymannosyl GlcNAc-diphospho-ditrans,octacis-undecaprenol kinase (EC 2.7.1.181): ATP + alpha-D-Man-(1rarr2)-[alpha-D-Man-(1rarr3)-alpha-D-Man-(1rarr2)-alpha-D-Man-(1rarr2)-alpha-D-Man-(1rarr2)-alpha-D-Man-(1rarr3)]n-alpha-D-Man-(1rarr3)-alpha-D-Man-(1rarr3)-alpha-D-Man-(1rarr3)-alphaGlcNAc-PP-Und = ADP + 3-O-phospho-alpha-D-Man-(1rarr2)-[alpha-D-Man-(1rarr3)-alpha-D-Man-(1rarr2)-alpha-D-Man-(1rarr2)-alpha-D-Man-(1rarr2)-alpha-D-Man-(1rarr3)]n-alpha-D-Man-(1rarr3)-alpha-D-Man-(1rarr3)-alpha-D-Man-(1rarr3)-alphaGlcNAc-PP-Und + H+
   note: natural substrates, polymer
   ids: MetaCyc RXN-22282
-  (EC 7.5.2): Escherichia coli serotype O:9 O antigen + ATP + H2O = Escherichia coli serotype O:9 O antigen + ADP + phosphate + H+
   note: natural substrates, protein
   ids: MetaCyc RXN-22284
Gene names in square brackets are Swiss-Prot proteins with that EC number.

Pathway: Escherichia coli serotype O:9 O antigen biosynthesis (MetaCyc pathway; reactions matched in BKMS-react)